Vorapaxar (USAN/INN)
KEGG drug D09765

Properties:
Formula: C29H33FN2O4
Exact mass: 492.2424
Mol weight: 492.58

Efficacy:
Platelet aggregation inhibitor, Coagulation factor II receptor (PAR1) antagonist

Targets:
F2R (PAR1)

Pathways of the targets:
Calcium signaling pathway (hsa04020)
cAMP signaling pathway (hsa04024)
Neuroactive ligand-receptor interaction (hsa04080)
Complement and coagulation cascades (hsa04610)
Platelet activation (hsa04611)

Metabolism:
Enzyme: CYP3A4, CYP2J2

Interactions:
Drug interaction

Class:
Blood modifier agent
DG01950  Antithrombotic agent
DG01712  Antiplatelet agent
Metabolizing enzyme substrate
DG02954  CYP2J2 substrate
DG01633  CYP3A/CYP3A4 substrate
DG02913  CYP3A4 substrate

Classification:
Anatomical Therapeutic Chemical (ATC) classification > B BLOOD AND BLOOD FORMING ORGANS > B01 ANTITHROMBOTIC AGENTS > B01A ANTITHROMBOTIC AGENTS > B01AC Platelet aggregation inhibitors excl. heparin > B01AC26 Vorapaxar
Drug groups > Blood modifier agent > DG01950  Antithrombotic agent > DG01712  Antiplatelet agent > DG01349  Vorapaxar
Drug groups > Metabolizing enzyme substrate > DG02954  CYP2J2 substrate > DG01349  Vorapaxar
Drug groups > Metabolizing enzyme substrate > DG01633  CYP3A/CYP3A4 substrate > DG02913  CYP3A4 substrate > DG01349  Vorapaxar
Target-based classification of drugs > G Protein-coupled receptors > Rhodopsin family > Thrombin > F2R (PAR1)
Drug metabolizing enzymes and transporters [br08309.html] > Drug metabolizing enzymes

Comment:
Treatment of thrombosis
ATC code: B01AC26
Chemical structure group: DG01349

Cross-references:
CAS: 618385-01-6
PubChem: 124490505
ChEBI: 82702
PDB-CCD: VPX[PDBj]
LigandBox: D09765
